Reactions and enzymes of one metabolic pathway
- L-lactate dehydrogenase (EC 1.1.1.27) [Homo sapiens LDHAL6A, LDHAL6B, LDHA, LDHB, LDHC; Mus musculus Ldha, Ldhb, Ldhc; Bacillus subtilis subsp. subtilis str. 168 ldh]; D-lactate dehydrogenase (EC 1.1.1.28) [Escherichia coli K-12 ldhA]; malate dehydrogenase [NAD(P)+] (EC 1.1.1.299); L-2-hydroxycarboxylate dehydrogenase (NAD+) (EC 1.1.1.337); malate dehydrogenase (EC 1.1.1.37) [Homo sapiens MDH1, MDH2, PHGDH; Mus musculus Mdh1, Mdh2; Saccharomyces cerevisiae S288C MDH2, MDH1, MDH3; Escherichia coli K-12 mdh; Arabidopsis thaliana MDH1, MDH2, MDH3, At1g53240, At3g15020, At3g47520, PMDH1, PMDH2; Bacillus subtilis subsp. subtilis str. 168 mdh]; L-2-hydroxycarboxylate dehydrogenase [NAD(P)+] (EC 1.1.1.375); malate dehydrogenase (oxaloacetate-decarboxylating) (EC 1.1.1.38) [Homo sapiens ME2; Mus musculus Me2; Saccharomyces cerevisiae S288C MAE1; Escherichia coli K-12 maeA; Bacillus subtilis subsp. subtilis str. 168 mleA, maeA, malS]; hydroxypyruvate reductase (EC 1.1.1.81) [Homo sapiens GRHPR; Mus musculus Grhpr; Saccharomyces cerevisiae S288C GOR1; Escherichia coli K-12 ghrA, ghrB; Arabidopsis thaliana HPR2, HPR3]; malate dehydrogenase (NADP+) (EC 1.1.1.82) [Arabidopsis thaliana At5g58330]; 3-isopropylmalate dehydrogenase (EC 1.1.1.85) [Saccharomyces cerevisiae S288C LEU2; Escherichia coli K-12 leuB; Arabidopsis thaliana IMDH1, IMDH2, IMDH3; Bacillus subtilis subsp. subtilis str. 168 leuB]; phosphoglycerate dehydrogenase (EC 1.1.1.95) [Homo sapiens PHGDH; Mus musculus Phgdh; Saccharomyces cerevisiae S288C SER33, SER3; Escherichia coli K-12 serA; Arabidopsis thaliana PGDH1, PGDH2, PGDH3; Bacillus subtilis subsp. subtilis str. 168 serA]; diiodophenylpyruvate reductase (EC 1.1.1.96): (S)-malate + NAD+ = oxaloacetate + NADH + H+
   note: natural substrates
   ids: KEGG R00342; MetaCyc MALATE-DEH-RXN,RXN-10813_WOP; SABIO-RK 113; BRENDA BR29300,BS188027
- aspartate transaminase (EC 2.6.1.1) [Homo sapiens GOT1L1, GOT1, GOT2; Mus musculus Got1l1, Got1, Got2; Saccharomyces cerevisiae S288C AAT2, AAT1; Escherichia coli K-12 aspC; Arabidopsis thaliana ASP1, ASP2, ASP3, ASP4, ASP5, PAT; Bacillus subtilis subsp. subtilis str. 168 aspB, yhdR]; 4-aminobutyrate-2-oxoglutarate transaminase (EC 2.6.1.19) [Homo sapiens ABAT; Mus musculus Abat; Saccharomyces cerevisiae S288C UGA1; Escherichia coli K-12 gabT, puuE; Bacillus subtilis subsp. subtilis str. 168 gabT]; alanine transaminase (EC 2.6.1.2) [Homo sapiens GPT, GPT2; Mus musculus Gpt, Gpt2; Saccharomyces cerevisiae S288C ALT1; Escherichia coli K-12 alaA, alaC; Arabidopsis thaliana ALAAT1, ALAAT2, GGAT1, GGAT2]; 2-aminoadipate transaminase (EC 2.6.1.39) [Homo sapiens AADAT; Mus musculus Aadat; Saccharomyces cerevisiae S288C ARO8]; branched-chain-amino-acid transaminase (EC 2.6.1.42) [Homo sapiens BCAT1, BCAT2; Mus musculus Bcat1, Bcat2; Saccharomyces cerevisiae S288C BAT1, BAT2; Escherichia coli K-12 ilvE; Arabidopsis thaliana BCAT1, BCAT2, BCAT3, BCAT5, BCAT6; Bacillus subtilis subsp. subtilis str. 168 ilvE, ilvK]; tyrosine transaminase (EC 2.6.1.5) [Homo sapiens TAT; Mus musculus Tat; Arabidopsis thaliana ISS1, TAT]; aromatic-amino-acid transaminase (EC 2.6.1.57) [Saccharomyces cerevisiae S288C ARO8, ARO9; Escherichia coli K-12 tyrB]; cysteine-conjugate transaminase (EC 2.6.1.75); aspartate-prephenate aminotransferase (EC 2.6.1.78) [Arabidopsis thaliana PAT]; glutamate-prephenate aminotransferase (EC 2.6.1.79) [Arabidopsis thaliana PAT]: L-aspartate + 2-oxoglutarate = oxaloacetate + L-glutamate
   note: natural substrates
   ids: KEGG R00355; MetaCyc ASPAMINOTRANS-RXN,RXN-13697; SABIO-RK 825; BRENDA BR47671,BS377429
Gene names in square brackets are Swiss-Prot proteins with that EC number.

Pathway: malate/L-aspartate shuttle pathway (MetaCyc pathway; reactions matched in BKMS-react)